upd1
Organism: Drosophila melanogaster

Receptors in cell-cell communication lists:
dally (Division abnormally delayed protein): listed by FlyPhoneDB, FlyPhoneDB2; WNT signaling pathway; high rank; annotation; HEDGEHOG signaling pathway
dome (Cytokine receptor): listed by FlyPhoneDB, FlyPhoneDB2; JAK/STAT signaling pathway; high rank; annotation
CG10000: listed by FlyPhoneDB2; other; low rank; prediction
Dg: listed by FlyPhoneDB2; other; low rank; prediction
FucTB (Inactive alpha(1,3)-fucosyltransferase B): listed by FlyPhoneDB2; other; low rank; prediction
GlcAT-P (Galactosylgalactosylxylosylprotein 3-beta-glucuronosyltransferase P): listed by FlyPhoneDB2; other; low rank; prediction